Aminobenzoate potassium (USP)
KEGG drug D02906
Also called: Potaba (TN)

[Properties]
  Formula: C7H6NO2. K
  Exact mass: 175.0036
  Mol weight: 175.23

[Efficacy]
  Analgesic

[Targets]
  SCN1A
  SCN2A
  SCN3A
  SCN4A
  SCN5A
  SCN8A
  SCN9A
  SCN10A
  SCN11A

[Class]
  Neuropsychiatric agent
  DG02030  Anesthetics
  DG01675  Local anesthetic
  DG01674  Esterified local anesthetic

[Classification]
  Anatomical Therapeutic Chemical (ATC) classification > D DERMATOLOGICALS > D02 EMOLLIENTS AND PROTECTIVES > D02B PROTECTIVES AGAINST UV-RADIATION > D02BA Protectives against UV-radiation for topical use > D02BA01 Aminobenzoic acid
  Anatomical Therapeutic Chemical (ATC) classification > D DERMATOLOGICALS > D11 OTHER DERMATOLOGICAL PREPARATIONS > D11A OTHER DERMATOLOGICAL PREPARATIONS > D11AX Other dermatologicals > D11AX23 Aminobenzoate potassium
  Drug groups > Neuropsychiatric agent > DG02030  Anesthetics > DG01675  Local anesthetic > DG01674  Esterified local anesthetic > DG00379  Aminobenzoic acid
  Target-based classification of drugs > Ion channels > Voltage-gated ion channels > Sodium channels > SCN1A
  Target-based classification of drugs > Ion channels > Voltage-gated ion channels > Sodium channels > SCN2A
  Target-based classification of drugs > Ion channels > Voltage-gated ion channels > Sodium channels > SCN3A
  Target-based classification of drugs > Ion channels > Voltage-gated ion channels > Sodium channels > SCN4A
  Target-based classification of drugs > Ion channels > Voltage-gated ion channels > Sodium channels > SCN5A
  Target-based classification of drugs > Ion channels > Voltage-gated ion channels > Sodium channels > SCN8A
  Target-based classification of drugs > Ion channels > Voltage-gated ion channels > Sodium channels > SCN9A
  Target-based classification of drugs > Ion channels > Voltage-gated ion channels > Sodium channels > SCN10A
  Target-based classification of drugs > Ion channels > Voltage-gated ion channels > Sodium channels > SCN11A

[Comment]
  ATC code: D02BA01 D11AX23
  Chemical structure group: DG00379
  Product (DG00379): D00552<JP>

[Cross-references]
  CAS: 138-84-1
  PubChem: 17397063
  LigandBox: D02906
  NIKKAJI: J5.637E
